# heat shock transcription factor, other eukaryote
KEGG ortholog K09419
Symbol: HSFF

## Functional classification
KEGG Orthology (KO) > Brite Hierarchies > Protein families: genetic information processing > Transcription factors
Transcription factors > Eukaryotic type > Helix-turn-helix > Heat shock factors

## Genes in model organisms
Saccharomyces cerevisiae (budding yeast): HSF1, HMS2
Arabidopsis thaliana (thale cress): HSFA1D, HSFB4, HSFA8, HSFA2, HSFB3, HSFA1E, HSFA6B, HSFC1, HSFA7A, AT-HSFA7B, AT-HSFB2B, AT-HSFA5, HSF1, HSF_A4A, HSF4, HSFA3, HSF3, HSFA6A, RHA1, HSFA9, HSFB2A
Schizosaccharomyces pombe (fission yeast): hsf1
Oryza sativa japonica (Japanese rice): 107275533, 107277264, B1060H01.5, HSF04, B1129G05.5, HSF02, HSF05, HSF06, HSF07, HSF09, HSF11, HSF12, HSF13, HSF1, HSF10, HSF16, HSF17, HS1, HSF2, HSF22, HSF23, HSF24

## References
Liu JG et al. Isolation and characterization of a cDNA encoding two novel heat-shock factor OsHSF6 and OsHSF12 in Oryza sativa L. J Biochem Mol Biol 38:602-8 (2005) doi:10.5483/bmbrep.2005.38.5.602
